Kinetic measurements of one enzymatic reaction
Lactobacillus viridescens: UDP-N-acetylmuramoylpentapeptide-lysine N6-alanyltransferase (EC 2.3.2.10), femX (Q9EY50). Source: Kinetic and mechanistic characterization of recombinant Lactobacillus viridescens FemX (UDP-N-acetylmuramoyl pentapeptide-lysine N6-alanyltransferase) (PMID 12679335).
  forward direction; rate law Michaelis-Menten; recombinant; pH 7.5, 25 °C; kcat 10.33 ± 0.3333 s^-1, concentration(UDP-N-acetylmuramoyl-L-alanyl-D-glutamyl-L-ornithyl-D-alanyl-D-alanine) 0.00025 M, concentration(unknown compound) 0.001 to 0.0025 mg/ml, Km(UDP-N-acetylmuramoyl-L-alanyl-D-glutamyl-L-ornithyl-D-alanyl-D-alanine) 4.1e-05 ± 4e-06 M

Reaction: UDP-N-acetylmuramoyl-L-alanyl-D-glutamyl-L-ornithyl-D-alanyl-D-alanine + L-Analyl-RNA <-> RNA + UDP-N-acetylmuramoyl-L-alanyl-D-glutamyl-N6-(L-alanyl)-L-ornithyl-D-alanyl-D-alanine (SABIO-RK)
MetaNetX Reaction: MNXR131096